Pathway figure: Schematic representation of the hypothesized downstream pathways to ASCL1 and MYT1L during transdifferentiation
Paper: KMT2B and Neuronal Transdifferentiation: Bridging Basic Chromatin Mechanisms to Disease Actionability. Giulia Barbagiovanni, et al. Neurosci Insights. 2020;15:2633105520928068. PMC7297493, F1
Possible Homo sapiens genes, matched automatically to the figure's text: ASCL1, MYT1L, KMT2B

Caption: (A) Schematic representation of the hypothesized downstream pathways to ASCL1 and MYT1L during transdifferentiation. Also, the hypothesized KMT2B role is reported. (B) Schematic hypothesized myogenic pathway switched off by MYT1L during transdifferentiation. iN indicates induced neuronal cells; MEF, mouse embryonic fibroblasts.
